C1y-C1y:O2a+*-*+O2b:C1y+O2x-C1y+O2x
KEGG reaction class RC02748 (atom-type changes at the reaction centre, the different atoms and the matched atoms)

## Substrate-product pairs
  UDP-glucose / alpha,alpha'-Trehalose 6-phosphate
  UDP-alpha-D-galactose / alpha-D-Galactosyl-(1->3)-1D-myo-inositol
  UDP-glucose / alpha,alpha-Trehalose
  Acarbose 7IV-phosphate / dTDP-acarviose-7-phosphate
  UDP-glucose / Sucrose 6'-phosphate
  Arabinan / UDP-L-arabinofuranose
  UDP-glucuronate / beta-D-Glucuronoside
  GDP-mannose / 2-(alpha-D-Mannosyl)-3-phosphoglycerate
  ADP-glucose / alpha-Maltose 1-phosphate
  UDP-alpha-D-galactose / Galactan
  UDP-glucose / Sucrose
  UDP-alpha-D-galactose / Lactose
  D-Mannose 1-phosphate / 1,2-beta-Oligomannan
  D-Mannose 1-phosphate / beta-1,2-Mannobiose

## Reactions
  UDP-glucose + alpha-D-Glucose 6-phosphate <=> UDP + alpha,alpha'-Trehalose 6-phosphate (R02737)
  UDP-alpha-D-galactose + myo-Inositol <=> UDP + alpha-D-Galactosyl-(1->3)-1D-myo-inositol (R01192)
  UDP-glucose + D-Glucose <=> alpha,alpha-Trehalose + UDP (R11306)
  UDP-glucose + D-Glucose 6-phosphate <=> UDP + alpha,alpha'-Trehalose 6-phosphate (R00836)
  dTDP-acarviose-7-phosphate <=> Acarbose 7IV-phosphate (R11248)
  UDP-glucose + D-Fructose 6-phosphate <=> UDP + Sucrose 6'-phosphate (R00766)
  UDP-L-arabinofuranose + Arabinan <=> Arabinan + UDP (R03078)
  UDP-glucuronate + ROH <=> UDP + beta-D-Glucuronoside (R01383)
  GDP-mannose + 3-Phospho-D-glycerate <=> GDP + 2-(alpha-D-Mannosyl)-3-phosphoglycerate (R05768)
  ADP-glucose + D-Glucose 1-phosphate <=> ADP + alpha-Maltose 1-phosphate (R11530)
  UDP-alpha-D-galactose + Galactan <=> Galactan + UDP (R00506)
  UDP-glucose + D-Fructose <=> UDP + Sucrose (R00806)
  UDP-alpha-D-galactose + D-Glucose <=> UDP + Lactose (R00503)
  1,2-beta-Oligomannan(n) + Orthophosphate <=> 1,2-beta-Oligomannan(n-1) + D-Mannose 1-phosphate (R11397)
  beta-1,2-Mannobiose + Orthophosphate <=> D-Mannose + D-Mannose 1-phosphate (R11398)

## Pathways
  Pentose and glucuronate interconversions (rn00040)
  Fructose and mannose metabolism (rn00051)
  Galactose metabolism (rn00052)
  Ascorbate and aldarate metabolism (rn00053)
  Starch and sucrose metabolism (rn00500)
  Amino sugar and nucleotide sugar metabolism (rn00520)
  Acarbose and validamycin biosynthesis (rn00525)
  Metabolic pathways (rn01100)
  Biosynthesis of secondary metabolites (rn01110)
  Biosynthesis of cofactors (rn01240)

## Orthologs
  sucrose synthase [EC:2.4.1.13] (K00695)
  sucrose-phosphate synthase [EC:2.4.1.14] (K00696)
  trehalose 6-phosphate synthase [EC:2.4.1.15 2.4.1.347] (K00697)
  glucuronosyltransferase [EC:2.4.1.17] (K00699)
  alpha-lactalbumin [EC:2.4.1.22] (K00704)
  mannosyl-3-phosphoglycerate synthase [EC:2.4.1.217] (K05947)
  beta-1,4-galactosyltransferase 1 [EC:2.4.1.22 2.4.1.90 2.4.1.38 2.4.1.-] (K07966)
  beta-1,4-galactosyltransferase 2 [EC:2.4.1.22 2.4.1.90 2.4.1.38 2.4.1.-] (K07967)
  trehalose synthase [EC:2.4.1.245] (K13057)
  trehalose 6-phosphate synthase/phosphatase [EC:2.4.1.15 3.1.3.12] (K16055)
  alpha-maltose-1-phosphate synthase [EC:2.4.1.342] (K16148)
  inositol 3-alpha-galactosyltransferase [EC:2.4.1.123] (K18819)
  beta-1,2-mannobiose phosphorylase / 1,2-beta-oligomannan phosphorylase [EC:2.4.1.339 2.4.1.340] (K20885)
